GRK7 (G protein-coupled receptor kinase 7)
Homo sapiens, PhosphoSitePlus kinase-substrate dataset

Notation: residue and position, then seven residues on each side, with modifiable residues in lower case

Substrates (1):
- OCLN (occludin): S471 LDDyREEsEEyMAAA in Occludin_ELL (in vitro)
